Ctrb1: innate immunity interactions
Curated in InnateDB. Organism: Mus musculus.

- KAT2B interacts with Ctrb1 (physical association; Ctrb1 dna). chromatin immunoprecipitation assays, pancreatic acinar cell, PMID 18834332